Reaction: EIIALac (MNXM1137514) + EIIBLac phosphorylated (MNXM1137515) = EIIBLac (MNXM1137516) + EIIALac phosphorylated (MNXM1137517)
Not balanced or not checked.
Compounds:
- EIIALac (MNXM1137514; sabiorkM:32300)
- EIIBLac phosphorylated (MNXM1137515; sabiorkM:32301)
- EIIBLac (MNXM1137516; sabiorkM:32302)
- EIIALac phosphorylated (MNXM1137517; sabiorkM:32303)

The same reaction in each source database:
- SABIO-RK: EIIBLac + EIIALac phosphorylated = EIIALac + EIIBLac phosphorylated

Names: protein-N(pi)-phosphohistidine--lactose phosphotransferase
EC numbers: 2.7.1.207 (protein-N(pi)-phosphohistidine--lactose phosphotransferase)
Source identifiers: SABIO-RK 15865
MetaNetX MNXR195239
